Signalling family: IFN-II signalling
Organism: Mus musculus
Source: CellChatDB v2

Ligand -> receptor pairs (+ joins subunits):
1. Ifng -> Ifngr1+Ifngr2 (secreted signaling; KEGG: mmu04060)

Ligand-side genes: Ifng (Interferon gamma)
Receptor genes: Ifngr1 (Interferon gamma receptor 1); Ifngr2